Decitabine (part 6 of 6)
Homo sapiens, Comparative Toxicogenomics Database, MeSH D000077209

- [Decitabine co-treated with IFNG protein] promotes the reaction [TNFSF10 protein results in increased apoptotic process], in Nervous System, Tumor Cells, Cultured (PMID 16607283)
- [[[Decitabine co-treated with IFNG protein] results in increased expression of CASP8 protein] which co-treated with TNFSF10 protein] results in increased apoptotic process, in Nervous System, Tumor Cells, Cultured (PMID 16607283)
- Decitabine promotes the reaction [Docetaxel results in increased apoptotic process], in Prostate, Cell Line, Tumor (PMID 27543423)
- Decitabine promotes the reaction [Doxorubicin results in increased apoptotic process], in Breast, Tumor Cells, Cultured (PMID 17283156)
- Decitabine promotes the reaction [ON 01910 results in increased apoptotic process], in Blood, Tumor Cells, Cultured (PMID 25472472)
- Decitabine promotes the reaction [ON 01910 results in increased apoptotic process], in Blood, Cell Line, Tumor (PMID 25472472)
- Decitabine promotes the reaction [trichostatin A results in increased apoptotic process], in Blood Cells, Tumor Cells, Cultured (PMID 18718068)
- Decitabine results in increased apoptotic process, in K562 Cells (PMID 19379557)
- Decitabine results in increased apoptotic process (PMID 19470736)
- Decitabine results in increased apoptotic process, in Blood Cells, Tumor Cells, Cultured (PMID 16228241, 17343198)
- Decitabine results in increased apoptotic process, in Breast, Tumor Cells, Cultured (PMID 19662370)
- Decitabine results in increased apoptotic process, in Prostate, Tumor Cells, Cultured (PMID 15753979)
- Decitabine results in increased apoptotic process, in Endometrium, Tumor Cells, Cultured (PMID 20079041)
- Decitabine results in increased apoptotic process, in Liver, Cell Line, Tumor (PMID 17908484)
- Decitabine results in increased apoptotic process, in Brain, Neurons, Cell Line, Tumor (PMID 23441691)
- Decitabine results in increased apoptotic process, in Blood, Tumor Cells, Cultured (PMID 25472472)
- Decitabine results in increased apoptotic process, in Blood, Cell Line, Tumor (PMID 25472472)
- [[Decitabine results in increased expression of TFAP2A protein] which co-treated with Cisplatin] results in increased apoptotic process, in Breast, Tumor Cells, Cultured (PMID 16204029)
- [[Decitabine results in increased expression of TFAP2A protein] which co-treated with Doxorubicin] results in increased apoptotic process, in Breast, Tumor Cells, Cultured (PMID 16204029)
- [Decitabine results in increased expression of TNFSF10 protein] promotes the reaction [Doxorubicin results in increased apoptotic process], in Breast, Tumor Cells, Cultured (PMID 17283156)
- ON 01910 promotes the reaction [Decitabine results in increased apoptotic process], in Blood, Tumor Cells, Cultured (PMID 25472472)
- ON 01910 promotes the reaction [Decitabine results in increased apoptotic process], in Blood, Cell Line, Tumor (PMID 25472472)
- TNFSF10 affects the reaction [Decitabine promotes the reaction [Doxorubicin results in increased apoptotic process]], in Breast, Tumor Cells, Cultured (PMID 17283156)
- Decitabine results in decreased C-5 methylation of cytosine, in Respiratory Mucosa, Cell Line (PMID 30990028)
- Decitabine results in decreased C-5 methylation of cytosine, in Bronchi, Epithelial Cells, Cell Line (PMID 29426343)
- Decitabine results in decreased C-5 methylation of cytosine, in Hep G2 Cells (PMID 33164849)
- Decitabine results in decreased cell chemotaxis, in A549 Cells (PMID 29320940)
- Decitabine results in decreased cell chemotaxis, in Lung, Cell Line, Tumor (PMID 29320940)
- Decitabine affects the reaction [Phenylbutyrates results in decreased cell cycle], in Blood Cells, Tumor Cells, Cultured (PMID 15946563)
- Decitabine results in decreased cell cycle, in K562 Cells (PMID 19379557)
- Decitabine results in decreased cell cycle, in Blood Cells, Tumor Cells, Cultured (PMID 17343198)
- Decitabine results in decreased cell cycle, in Tumor Cells, Cultured (PMID 12859993)
- Decitabine results in decreased cell cycle, in Breast, Tumor Cells, Cultured (PMID 18060631, 19662370)
- Decitabine results in decreased cell cycle, in Cervix Uteri, Tumor Cells, Cultured, HeLa Cells (PMID 17991895)
- Decitabine results in decreased cell cycle, in Liver, Cell Line, Tumor (PMID 17908484)
- SB 203580 inhibits the reaction [Decitabine results in decreased cell cycle], in Tumor Cells, Cultured (PMID 12859993)
- Decitabine affects the reaction [[Hydrogen Peroxide results in increased cellular response to hydrogen peroxide] affects the reaction [Doxorubicin results in increased cell death]], in Kidney, Cell Line, Tumor (PMID 26519223)
- Decitabine inhibits the reaction [[Estradiol results in increased susceptibility to Cisplatin] which results in increased cell death], in MCF-7 Cells (PMID 28323900)
- Decitabine inhibits the reaction [[Estradiol results in increased susceptibility to Doxorubicin] which results in increased cell death], in MCF-7 Cells (PMID 28323900)
- Decitabine promotes the reaction [carfilzomib results in increased cell death], in Prostate, Cell Line, Tumor (PMID 27543423)
- Decitabine promotes the reaction [Cisplatin results in increased cell death], in HEK293 Cells (PMID 27543423)
- Decitabine promotes the reaction [Docetaxel results in increased cell death], in Prostate, Cell Line, Tumor (PMID 27543423)
- Decitabine promotes the reaction [[trichostatin A results in decreased susceptibility to Etoposide] which results in decreased cell death], in T-Lymphocytes, Cell Line, Tumor (PMID 27570640)
- [Decitabine results in decreased susceptibility to Etoposide] which results in decreased cell death, in T-Lymphocytes, Cell Line, Tumor (PMID 27570640)
- Decitabine results in increased cell death, in Testis, Embryonic Stem Cells, Cell Line, Tumor (PMID 23300844)
- Decitabine results in increased cell death, in HEK293 Cells (PMID 27543423)
- Decitabine results in increased cell death, in Prostate, Cell Line, Tumor (PMID 27543423)
- Decitabine promotes the reaction [Phenylbutyrates results in increased cell differentiation], in Blood Cells, Tumor Cells, Cultured (PMID 15946563)
- Decitabine promotes the reaction [trichostatin A results in increased cell differentiation], in Blood Cells, Tumor Cells, Cultured (PMID 18718068)
- Decitabine results in increased cell differentiation, in Tumor Cells, Cultured, HL-60 Cells (PMID 2417065)
- Decitabine results in increased cell differentiation, in Cell Line, Tumor (PMID 2457505)
- Decitabine results in decreased cell growth, in Bone and Bones, Cell Line, Tumor (PMID 30125549)
- 5-furan-2yl-isoxazole-3-carboxylic acid (3-imidazol-1yl-propyl)-amide inhibits the reaction [Decitabine results in decreased cell migration], in Bone and Bones, Cell Line, Tumor (PMID 30125549)
- Decitabine results in decreased cell migration, in Bone and Bones, Cell Line, Tumor (PMID 30125549)
- Decitabine affects the reaction [[Hydrogen Peroxide results in increased cellular response to hydrogen peroxide] affects the reaction [Doxorubicin results in decreased cell population proliferation]], in Kidney, Cell Line, Tumor (PMID 26519223)
- [Decitabine co-treated with Depsipeptides] results in decreased cell population proliferation, in Lung, Tumor Cells, Cultured (PMID 18560576)
- [Decitabine co-treated with trichostatin A] results in decreased cell population proliferation, in Lung, Tumor Cells, Cultured (PMID 18560576)
- Decitabine inhibits the reaction [Estradiol results in increased cell population proliferation], in MCF-7 Cells (PMID 22082530)
- Decitabine inhibits the reaction [trichostatin A results in decreased cell population proliferation], in Blood Cells, Tumor Cells, Cultured (PMID 18718068)
- Decitabine promotes the reaction [1-Methyl-4-phenylpyridinium results in decreased cell population proliferation], in Brain, Neurons, Cell Line, Tumor (PMID 23441691)
- Decitabine promotes the reaction [carfilzomib results in decreased cell population proliferation], in Prostate, Cell Line, Tumor (PMID 27543423)
- Decitabine promotes the reaction [Cisplatin results in decreased cell population proliferation], in HEK293 Cells (PMID 27543423)
- Decitabine promotes the reaction [Docetaxel results in decreased cell population proliferation], in Prostate, Cell Line, Tumor (PMID 27543423)
- Decitabine promotes the reaction [Doxorubicin results in decreased cell population proliferation], in Kidney, Cell Line, Tumor (PMID 26519223)
- Decitabine promotes the reaction [Phenylbutyrates results in decreased cell population proliferation], in Blood Cells, Tumor Cells, Cultured (PMID 15946563)
- Decitabine promotes the reaction [pyrimidin-2-one beta-ribofuranoside results in decreased cell population proliferation], in Breast, Tumor Cells, Cultured (PMID 19459041)
- Decitabine promotes the reaction [[trichostatin A results in decreased susceptibility to Etoposide] which results in increased cell population proliferation], in T-Lymphocytes, Cell Line, Tumor (PMID 27570640)
- Decitabine results in decreased cell population proliferation, in K562 Cells (PMID 12933582, 19379557)
- Decitabine results in decreased cell population proliferation, in Tumor Cells, Cultured (PMID 12859993)
- Decitabine results in decreased cell population proliferation, in Breast, Tumor Cells, Cultured (PMID 18060631, 19459041, 19662370)
- Decitabine results in decreased cell population proliferation, in Prostate, Tumor Cells, Cultured (PMID 15753979)
- Decitabine results in decreased cell population proliferation, in Blood Cells, Tumor Cells, Cultured (PMID 16228241)
- Decitabine results in decreased cell population proliferation, in Cervix Uteri, Tumor Cells, Cultured (PMID 17961338)
- Decitabine results in decreased cell population proliferation, in Endometrium, Tumor Cells, Cultured (PMID 20079041)
- Decitabine results in decreased cell population proliferation, in Adrenal Cortex, Tumor Cells, Cultured (PMID 20231622)
- Decitabine results in decreased cell population proliferation, in Lung, Epithelium, Tumor Cells, Cultured (PMID 14722112)
- Decitabine results in decreased cell population proliferation, in Cervix Uteri, Tumor Cells, Cultured, HeLa Cells (PMID 17991895)
- Decitabine results in decreased cell population proliferation, in Nervous System, Cell Line, Tumor (PMID 7507741)
- Decitabine results in decreased cell population proliferation, in Blood Cells (PMID 14604977)
- Decitabine results in decreased cell population proliferation, in Megakaryocyte Progenitor Cells, Cell Line (PMID 12933582)
- Decitabine results in decreased cell population proliferation, in Blood, Leukocytes, Mononuclear, Cell Line, Tumor (PMID 12933582)
- Decitabine results in decreased cell population proliferation, in Brain, Neurons, Cell Line, Tumor (PMID 23441691)
- Decitabine results in decreased cell population proliferation, in Testis, Embryonic Stem Cells, Cell Line, Tumor (PMID 23300844)
- Decitabine results in decreased cell population proliferation, in MCF-7 Cells (PMID 22082530)
- Decitabine results in decreased cell population proliferation, in Blood, Cell Line, Tumor (PMID 24930440)
- Decitabine results in decreased cell population proliferation, in Jurkat Cells (PMID 24930440)
- Decitabine results in decreased cell population proliferation, in HEK293 Cells (PMID 27543423)
- Decitabine results in decreased cell population proliferation, in Prostate, Cell Line, Tumor (PMID 27543423)
- Decitabine results in decreased cell population proliferation, in Kidney, Cell Line, Tumor (PMID 26519223)
- Decitabine results in decreased cell population proliferation, in Bone and Bones, Cell Line, Tumor (PMID 30125549)
- [Decitabine results in decreased susceptibility to Etoposide] which results in increased cell population proliferation, in T-Lymphocytes, Cell Line, Tumor (PMID 27570640)
- Doxorubicin promotes the reaction [Decitabine results in decreased cell population proliferation], in Kidney, Cell Line, Tumor (PMID 26519223)
- Imatinib Mesylate promotes the reaction [Decitabine results in decreased cell population proliferation], in K562 Cells (PMID 12933582)
- [O-n-butanoyl-2,3-O-isopropylidenemannofuranoside co-treated with Decitabine] results in decreased cell population proliferation, in Blood Cells, Tumor Cells, Cultured (PMID 16228241)
- pifithrin inhibits the reaction [Decitabine results in decreased cell population proliferation], in Prostate, Tumor Cells, Cultured (PMID 15753979)
- TP53 protein promotes the reaction [Decitabine results in decreased cell population proliferation], in Prostate, Tumor Cells, Cultured (PMID 15753979)
- Decitabine affects the reaction [Doxorubicin affects the reaction [[Hydrogen Peroxide results in increased cellular response to hydrogen peroxide] which affects the expression of BIRC5 mRNA]], in Kidney, Cell Line, Tumor (PMID 26519223)
- Decitabine affects the reaction [Doxorubicin affects the reaction [[Hydrogen Peroxide results in increased cellular response to hydrogen peroxide] which results in decreased expression of HDAC1 protein]], in Kidney, Cell Line, Tumor (PMID 26519223)
- Decitabine affects the reaction [Doxorubicin affects the reaction [[Hydrogen Peroxide results in increased cellular response to hydrogen peroxide] which results in increased expression of ABCB1 mRNA]], in Kidney, Cell Line, Tumor (PMID 26519223)
- Decitabine affects the reaction [Doxorubicin affects the reaction [[Hydrogen Peroxide results in increased cellular response to hydrogen peroxide] which results in increased histone H3-K9 acetylation]], in Kidney, Cell Line, Tumor (PMID 26519223)
- Decitabine affects the reaction [[Hydrogen Peroxide results in increased cellular response to hydrogen peroxide] which affects the reaction and affects wound healing, spreading of cells], in Kidney, Cell Line, Tumor (PMID 26519223)
- Decitabine affects the reaction [[[Hydrogen Peroxide results in increased cellular response to hydrogen peroxide] which affects the susceptibility to Doxorubicin] which affects the expression of MBD4 mRNA], in Kidney, Cell Line, Tumor (PMID 26519223)
- Decitabine affects the reaction [[Hydrogen Peroxide results in increased cellular response to hydrogen peroxide] which results in decreased expression of MSH2 mRNA], in Kidney, Cell Line, Tumor (PMID 26519223)
- [Decitabine co-treated with Doxorubicin] affects the reaction [[Hydrogen Peroxide results in increased cellular response to hydrogen peroxide] which results in increased histone H3-K14 acetylation], in Kidney, Cell Line, Tumor (PMID 26519223)
- Decitabine inhibits the reaction [sodium arsenite results in decreased cholesterol efflux], in THP-1 Cells, Macrophages (PMID 31150806)
- [A-83-01 co-treated with 2-(2-amino-3-methoxyphenyl)-4H-1-benzopyran-4-one co-treated with Decitabine co-treated with N-(N-(3,5-difluorophenacetyl)alanyl)phenylglycine tert-butyl ester] results in increased digestive tract development, in Pluripotent Stem Cells, Organoids (PMID 33263786)
- Decitabine results in increased DNA catabolic process, in Colon, Tumor Cells, Cultured (PMID 17991895)
- DNMT1 affects the reaction [Decitabine results in increased DNA catabolic process], in Colon, Tumor Cells, Cultured (PMID 17991895)
- DNMT3B affects the reaction [Decitabine results in increased DNA catabolic process], in Colon, Tumor Cells, Cultured (PMID 17991895)
- Decitabine results in decreased DNA methylation (PMID 19470736)
- Decitabine results in decreased DNA methylation, in HL-60 Cells (PMID 17686055)
- Decitabine results in decreased DNA methylation, in Leukocytes, Mononuclear (PMID 19470736)
- Decitabine results in decreased DNA methylation, in Tumor Cells, Cultured, HL-60 Cells (PMID 2417065)
- Decitabine results in decreased DNA methylation, in Cell Line, Tumor (PMID 2457505)
- Decitabine results in decreased DNA methylation, in Nervous System, Cell Line, Tumor (PMID 7507741)
- Decitabine results in decreased DNA methylation, in Urinary Bladder, Cell Line, Tumor (PMID 17616700, 18499340)
- Decitabine results in decreased DNA methylation, in Colon, Cell Line, Tumor (PMID 17616700)
- Decitabine results in decreased DNA methylation, in Breast, Cell Line, Tumor (PMID 18499340, 34534549)
- Decitabine results in decreased DNA methylation, in Liver, Cell Line, Tumor (PMID 18499340)
- Decitabine results in decreased DNA methylation, in Liver, Cell Line, Tumor, Hep G2 Cells (PMID 21536504)
- Decitabine results in decreased DNA methylation, in Lung, Cell Line, Tumor (PMID 21536504)
- Decitabine results in decreased DNA methylation, in Testis, Embryonic Stem Cells, Cell Line, Tumor (PMID 23300844)
- Decitabine results in decreased DNA methylation, in Hep G2 Cells (PMID 26970259)
- Decitabine results in decreased DNA methylation, in MCF-7 Cells (PMID 34534549)
- Hydroxyurea inhibits the reaction [Decitabine results in decreased DNA methylation], in HL-60 Cells (PMID 17686055)
- Decitabine results in decreased DNA-methyltransferase activity, in Prostate, Cell Line, Tumor (PMID 31112703)
- Decitabine results in decreased DNA-methyltransferase activity, in MCF-7 Cells (PMID 34534549)
- Decitabine results in decreased DNA-methyltransferase activity, in Breast, Cell Line, Tumor (PMID 34534549)
- Decitabine inhibits the reaction [hydroquinone inhibits the reaction [Hemin results in increased erythrocyte differentiation]], in K562 Cells (PMID 23973255)
- Decitabine inhibits the reaction [Phenol inhibits the reaction [Hemin results in increased erythrocyte differentiation]], in K562 Cells (PMID 23973255)
- Decitabine inhibits the reaction [hydroquinone inhibits the reaction [Hemin results in increased hemoglobin biosynthetic process]], in K562 Cells (PMID 23973255)
- Decitabine inhibits the reaction [hydroxyhydroquinone inhibits the reaction [Hemin results in increased hemoglobin biosynthetic process]], in K562 Cells (PMID 30327826)
- Decitabine inhibits the reaction [Phenol inhibits the reaction [Hemin results in increased hemoglobin biosynthetic process]], in K562 Cells (PMID 23973255)
- Decitabine inhibits the reaction [Arsenic results in increased histone H3-K9 acetylation], in Kidney Tubules, Proximal, Epithelial Cells, Cell Line, Transformed (PMID 39617304)
- Decitabine inhibits the reaction [Folic Acid results in increased histone H3-K9 acetylation], in Kidney Tubules, Proximal, Epithelial Cells, Cell Line, Transformed (PMID 39617304)
- Decitabine affects the reaction [[sodium arsenite affects immune system process] which affects regulatory T cell differentiation], in Lymphocytes, Cells, Cultured (PMID 32905139)
- Decitabine results in increased negative regulation of mitotic cell cycle, in Testis, Embryonic Stem Cells, Cell Line, Tumor (PMID 23300844)
- Decitabine results in increased negative regulation of mitotic cell cycle, in Bone and Bones, Cell Line, Tumor (PMID 30125549)
- Decitabine results in increased neuron differentiation, in Neurons, Cell Line, Transformed (PMID 36318118)
- [Decitabine results in increased neuron differentiation] which results in increased neuron projection, in Neurons, Cell Line, Transformed (PMID 36318118)
- Decitabine results in increased neuron projection, in Neurons, Cell Line, Transformed (PMID 36318118)
- [Decitabine co-treated with Arsenic Trioxide] results in increased positive regulation of apoptotic process, in Myeloid Progenitor Cells, Cell Line, Tumor (PMID 27812249)
- [Rotenone co-treated with Decitabine] results in increased positive regulation of apoptotic process, in Myoblasts, Skeletal, Cells, Cultured (PMID 30673822)
- Cholecalciferol promotes the reaction [Decitabine results in increased positive regulation of cell death], in MCF-7 Cells (PMID 21801466)
- Decitabine inhibits the reaction [Hydrogen Peroxide results in increased positive regulation of cell death], in Kidney Tubules, Epithelial Cells, Cell Line (PMID 27655674)
- Decitabine promotes the reaction [Cholecalciferol results in increased positive regulation of cell death], in MCF-7 Cells (PMID 21801466)
- Decitabine promotes the reaction [Resveratrol results in increased positive regulation of cell death], in MCF-7 Cells (PMID 21801466)
- Decitabine promotes the reaction [Tretinoin results in increased positive regulation of cell death], in MCF-7 Cells (PMID 21801466)
- Decitabine results in increased positive regulation of cell death, in Mammary Glands, Human, Cell Line, Tumor (PMID 21801466)
- Decitabine results in increased positive regulation of cell death, in Kidney Tubules, Epithelial Cells, Cell Line (PMID 27655674)
- Resveratrol promotes the reaction [Decitabine results in increased positive regulation of cell death], in MCF-7 Cells (PMID 21801466)
- Tretinoin promotes the reaction [Decitabine results in increased positive regulation of cell death], in MCF-7 Cells (PMID 21801466)
- Decitabine inhibits the reaction [[PDGFB protein binds to PDGFB protein] which affects positive regulation of cell migration], in Respiratory System, Myocytes, Smooth Muscle, Cells, Cultured (PMID 23423710)
- Arsenic Trioxide promotes the reaction [Decitabine results in decreased positive regulation of cell population proliferation], in Myeloid Progenitor Cells, Cell Line, Tumor (PMID 27812249)
- Decitabine inhibits the reaction [Cadmium Chloride results in increased positive regulation of cell population proliferation], in Bronchi, Epithelial Cells, Cell Line, Transformed (PMID 34520792)
- Decitabine inhibits the reaction [sodium arsenite results in increased positive regulation of cell population proliferation], in HaCaT Cells, Cell Line, Transformed (PMID 26409248)
- Decitabine inhibits the reaction [Sodium Fluoride results in increased positive regulation of cell population proliferation], in Osteoblasts, Cells, Cultured (PMID 30259626)
- Decitabine promotes the reaction [Arsenic Trioxide results in decreased positive regulation of cell population proliferation], in Myeloid Progenitor Cells, Cell Line, Tumor (PMID 27812249)
- Decitabine results in decreased positive regulation of cell population proliferation, in Myeloid Progenitor Cells, Cell Line, Tumor (PMID 27812249)
- Decitabine inhibits the reaction [nickel monoxide results in increased positive regulation of collagen biosynthetic process], in Lung, Epithelial Cells, Cell Line (PMID 36066426)
- PRKCB protein alternative form promotes the reaction [Decitabine inhibits the reaction [nickel monoxide results in increased positive regulation of collagen biosynthetic process]], in Lung, Epithelial Cells, Cell Line (PMID 36066426)
- pyrazolanthrone inhibits the reaction [Decitabine inhibits the reaction [nickel monoxide results in increased positive regulation of collagen biosynthetic process]], in Lung, Epithelial Cells, Cell Line (PMID 36066426)
- Decitabine results in increased positive regulation of DNA demethylation, in Kidney Tubules, Epithelial Cells, Cell Line (PMID 27655674)
- Decitabine inhibits the reaction [Sodium Fluoride results in increased positive regulation of G1/S transition of mitotic cell cycle], in Osteoblasts, Cells, Cultured (PMID 30259626)
- Decitabine inhibits the reaction [sodium arsenite results in increased positive regulation of lipid storage], in THP-1 Cells, Macrophages (PMID 31150806)
- Decitabine inhibits the reaction [[PDGFB protein binds to PDGFB protein] which affects positive regulation of phenotypic switching], in Respiratory System, Myocytes, Smooth Muscle, Cells, Cultured (PMID 23423710)
- [Decitabine results in decreased expression of DNMT1 protein] inhibits the reaction [[PDGFB protein binds to PDGFB protein] which affects positive regulation of phenotypic switching], in Respiratory System, Myocytes, Smooth Muscle, Cells, Cultured (PMID 23423710)
- Decitabine inhibits the reaction [[PDGFB protein binds to PDGFB protein] which affects regulation of cell cycle], in Respiratory System, Myocytes, Smooth Muscle, Cells, Cultured (PMID 23423710)
- Decitabine inhibits the reaction [[PDGFB protein binds to PDGFB protein] which affects regulation of cell population proliferation], in Respiratory System, Myocytes, Smooth Muscle, Cells, Cultured (PMID 23423710)
- Decitabine inhibits the reaction [[PDGFB protein binds to PDGFB protein] which affects regulation of cell shape], in Respiratory System, Myocytes, Smooth Muscle, Cells, Cultured (PMID 23423710)
- Decitabine inhibits the reaction [[PDGFB protein binds to PDGFB protein] which affects regulation of cytoskeleton organization], in Respiratory System, Myocytes, Smooth Muscle, Cells, Cultured (PMID 23423710)
- [Decitabine co-treated with epigallocatechin gallate] affects regulation of mitochondrial membrane potential, in HL-60 Cells (PMID 18250043)
- [Decitabine co-treated with epigallocatechin gallate] affects regulation of mitochondrial membrane potential, in K562 Cells (PMID 18250043)
- Decitabine results in decreased wound healing, spreading of cells, in Breast, Cell Line, Tumor (PMID 34534549)
